MNXR113022: (2Z,6Z)-farnesyl diphosphate lyase (cyclizing;(-)-endo-alpha-bergamotene-forming)

Reaction: diphosphate (MNXM11) + (1S,5S,6S)-alpha-bergamotene (MNXM4149) = (2Z,6Z)-farnesyl diphosphate (MNXM732546)
Mass and charge balanced.
Compounds:
- diphosphate (MNXM11; chebi:33019), HO7P2, charge -3, SMILES [H]OP(=O)([O-])OP(=O)([O-])[O-]
- (1S,5S,6S)-alpha-bergamotene (MNXM4149; chebi:61679), C15H24, charge 0, SMILES CC(C)=CCC[C@@]1(C)[C@H]2CC=C(C)[C@@H]1C2
- (2Z,6Z)-farnesyl diphosphate (MNXM732546; chebi:60374), C15H25O7P2, charge -3, SMILES CC(C)=CCC/C(C)=C\CC/C(C)=C\COP(=O)([O-])OP(=O)([O-])[O-]
EC numbers: 4.2.3.54 ((-)-endo-alpha-bergamotene synthase [(2Z,6Z)-farnesyl diphosphate cyclizing])

The same reaction in each source database:
- KEGG R09607 ((2Z,6Z)-farnesyl diphosphate lyase (cyclizing;(-)-endo-alpha-bergamotene-forming)): 2-cis,6-cis-Farnesyl diphosphate <=> (-)-endo-alpha-Bergamotene + Diphosphate
- MetaCyc RXN-10482: (2Z,6Z)-farnesyl diphosphate => (-)-endo-alpha-bergamotene + diphosphate
- Rhea 30471: (2Z,6Z)-farnesyl diphosphate = (1S,5S,6S)-alpha-bergamotene + diphosphate
- ModelSEED rxn16449 ((2Z,6Z)-farnesyl diphosphate lyase (cyclizing;(-)-endo-alpha-bergamotene-forming); (-)-endo-alpha-bergamotene synthase [(2Z,6Z)-farnesyl diphosphate cyclizing]; (2Z,6Z)-farnesyl diphosphate lyase [cyclizing, (-)-endo-alpha-bergamotene-forming]; R09607; SBS (ambiguous)): (2Z,6Z)-Farnesyl diphosphate = PPi + H+ + (-)-endo-alpha-Bergamotene
